Complex: Interleukin-35 receptor ligand type 1 complex
Organism: Homo sapiens
Complex Portal accession: CPX-10334
Also called: IL12A-EBI3-IL12RB2-gp130 complex; NKSF1-IL27B-IL12RB2-IL6ST complex; IL12A-EBI3-IL12RB2-IL6RB complex
Assembly: Heterotetramer

Inhibitory cytokine-receptor complex that plays a key role in immune regulation by promoting the expansion of regulatory T cells (Tregs) and Bregs, while simultaneously suppressing effector T cells, Th1 cells, Th17 cells and macrophages. IL35 signals through four receptors: IL12RB2 homodimers, IL6ST homodimers, IL12RB2/IL6ST heterodimers (this complex) and IL12RB2/IL27RA (Q6UWB1). Although homodimeric receptors partially mediate IL35's immunosuppressive signalling, maximal function is effected by the IL12RB2-IL6ST heterodimer. IL35 binding to IL12RB2-IL6ST induces immunosuppressive effects on Treg cells mediated through JAK1/JAK2 and STAT1/STAT4. Heterodimerization of the receptor phosphorylated by JAK1 and JAK2 promotes expression of IL12A and EBI3 leading to the generation of Foxp3-negative IL35-producing induced Treg (iTr35) cells, thereby creating a positive feedback loop to induce further iTr35 cell differentiation resulting in infectious tolerance. Suppresses autoimmune diseases by converting resting B- and T-cells into IL10 (P22301) and IL35-producing Breg and Treg cells.

Gene Ontology: cytokine receptor activity (GO:0004896); negative regulation of T-helper 1 type immune response (GO:0002826); receptor complex (GO:0043235)

Components:
the complex Interleukin-35 complex (CPX-25744), 1 copy
IL6ST (Interleukin-6 receptor subunit beta, UniProt P40189), 1 copy
IL12RB2 (Interleukin-12 receptor subunit beta-2, UniProt Q99665), 1 copy

All protein subunits: EBI3, IL12A, IL12RB2, IL6ST
Evidence: biological system reconstruction evidence based on inference from background scientific knowledge used in manual assertion (ECO:0005547)
References: PMID 30681737, PMID 28959012, PMID 34788131, PMID 34093586